# dTDP-4-acetamido-4,6-dideoxy-alpha-D-galactose
KEGG compound C20415
Also called: dTDP-D-Fuc4NAc

## Properties
Formula: C18H29N3O15P2
Exact mass: 589.1074
Mol weight: 589.38

## Reactions
Acetyl-CoA + dTDP-4-amino-4,6-dideoxy-D-galactose <=> CoA + dTDP-4-acetamido-4,6-dideoxy-alpha-D-galactose (R10142, EC 2.3.1.210)
N-Acetyl-beta-D-mannosaminuronosyl-(1->4)-N-acetyl-alpha-D-glucosaminyl-diphospho-ditrans,octacis-undecaprenol + dTDP-4-acetamido-4,6-dideoxy-alpha-D-galactose <=> 4-Acetamido-4,6-dideoxy-alpha-D-galactosyl-(1->4)-N-acetyl-beta-D-mannosaminuronosyl-(1->4)-N-acetyl-alpha-D-glucosaminyl-diphospho-ditrans,octacis-undecaprenol + dTDP (R10303, EC 2.4.1.325)

## Pathways
O-Antigen nucleotide sugar biosynthesis (map00541)
Metabolic pathways (map01100)
Biosynthesis of nucleotide sugars (map01250)

## Modules
dTDP-D-Fuc4NAc biosynthesis, Glc-1P => dTDP-D-Fuc4NAc (M01025)

## Classification
Nucleotide sugars [br08020.html] > Monosaccharides vs nucleotides

## Cross-references
PubChem: 163312152
